Category: Congenital muscular dystrophy (disorder)
Organism: Homo sapiens
Source: DisGeNet, disease

Members (45):
ACTA1, ANO5, B3GALNT2, B4GAT1, CHKB, COL12A1, COL4A1, COL4A2, COL6A1, COL6A2, COL6A3, CRPPA, DAG1, DMD, DOLK, DPM2, DPM3, DUX4, DYSF, EMD, FKRP, FKTN, GMPPB, INPP5K, ITGA7, LAMA2, LARGE1, LMNA, MICU1, MYMK, PABPN1, PLEC, POMGNT1, POMGNT2, POMK, POMT1, POMT2, RYR1, SELENON, SMCHD1, SYNE1, SYNE2, TCAP, TMEM43, TRAPPC11